Organism: Homo sapiens (Human)

Member: Polypeptide N-acetylgalactosaminyltransferase 15, gene GALNT15, UniProt Q8N3T1, EC 2.4.1.41
  L-seryl-[protein] + UDP-N-acetyl-alpha-D-galactosamine = a 3-O-[N-acetyl-alpha-D-galactosaminyl]-L-seryl-[protein] + UDP + H(+) [RHEA:23956] PMID:15147861
  L-threonyl-[protein] + UDP-N-acetyl-alpha-D-galactosamine = a 3-O-[N-acetyl-alpha-D-galactosaminyl]-L-threonyl-[protein] + UDP + H(+) [RHEA:52424] PMID:15147861
  Cofactors: Mn(2+)
  Location: Golgi apparatus membrane; Single-pass type II membrane protein
Member: Polypeptide N-acetylgalactosaminyltransferase 16, gene GALNT16, UniProt Q8N428, EC 2.4.1.41
  L-seryl-[protein] + UDP-N-acetyl-alpha-D-galactosamine = a 3-O-[N-acetyl-alpha-D-galactosaminyl]-L-seryl-[protein] + UDP + H(+) [RHEA:23956] PMID:22186971
  L-threonyl-[protein] + UDP-N-acetyl-alpha-D-galactosamine = a 3-O-[N-acetyl-alpha-D-galactosaminyl]-L-threonyl-[protein] + UDP + H(+) [RHEA:52424] PMID:22186971
  Cofactors: Mn(2+)
  Location: Golgi apparatus membrane; Single-pass type II membrane protein
Member: Polypeptide N-acetylgalactosaminyltransferase 17, gene GALNT17, UniProt Q6IS24, EC 2.4.1.41
  L-seryl-[protein] + UDP-N-acetyl-alpha-D-galactosamine = a 3-O-[N-acetyl-alpha-D-galactosaminyl]-L-seryl-[protein] + UDP + H(+) [RHEA:23956]
  L-threonyl-[protein] + UDP-N-acetyl-alpha-D-galactosamine = a 3-O-[N-acetyl-alpha-D-galactosaminyl]-L-threonyl-[protein] + UDP + H(+) [RHEA:52424]
  Cofactors: Mn(2+)
  Location: Golgi apparatus membrane; Single-pass type II membrane protein
  Evidence for the pathway: by similarity
Member: Polypeptide N-acetylgalactosaminyltransferase 18, gene GALNT18, UniProt Q6P9A2, EC 2.4.1.41
  L-seryl-[protein] + UDP-N-acetyl-alpha-D-galactosamine => a 3-O-[N-acetyl-alpha-D-galactosaminyl]-L-seryl-[protein] + UDP + H(+) [RHEA:23956] PMID:22186971
  L-threonyl-[protein] + UDP-N-acetyl-alpha-D-galactosamine => a 3-O-[N-acetyl-alpha-D-galactosaminyl]-L-threonyl-[protein] + UDP + H(+) [RHEA:52424] PMID:22186971
  Cofactors: Mn(2+)
  Location: Golgi apparatus membrane; Single-pass type II membrane protein
  Function: Catalyzes the initial reaction in O-linked oligosaccharide biosynthesis, the transfer of an N-acetyl-D-galactosamine (GalNAc) residue from UDP-GalNAc to a serine or threonine residue on the protein receptor.
  Evidence for the pathway: curator inference (PMID:22186971)
Member: Polypeptide N-acetylgalactosaminyltransferase 2, gene GALNT2, UniProt Q10471, EC 2.4.1.41
  L-seryl-[protein] + UDP-N-acetyl-alpha-D-galactosamine = a 3-O-[N-acetyl-alpha-D-galactosaminyl]-L-seryl-[protein] + UDP + H(+) [RHEA:23956] PMID:16207894, PMID:16434399, PMID:25939779, PMID:7592619
  L-threonyl-[protein] + UDP-N-acetyl-alpha-D-galactosamine = a 3-O-[N-acetyl-alpha-D-galactosaminyl]-L-threonyl-[protein] + UDP + H(+) [RHEA:52424] PMID:16207894, PMID:16434399, PMID:25939779, PMID:7592619
  Cofactors: Mn(2+)
  Location: Golgi apparatus, Golgi stack membrane; Single-pass type II membrane protein. Secreted
  Evidence for the pathway: experimental (PMID:16434399, PMID:25939779, PMID:7592619)
Member: Polypeptide N-acetylgalactosaminyltransferase 3, gene GALNT3, UniProt Q14435, EC 2.4.1.41
  L-seryl-[protein] + UDP-N-acetyl-alpha-D-galactosamine = a 3-O-[N-acetyl-alpha-D-galactosaminyl]-L-seryl-[protein] + UDP + H(+) [RHEA:23956] PMID:8663203, PMID:9295285
  L-threonyl-[protein] + UDP-N-acetyl-alpha-D-galactosamine = a 3-O-[N-acetyl-alpha-D-galactosaminyl]-L-threonyl-[protein] + UDP + H(+) [RHEA:52424] PMID:16638743, PMID:31932717, PMID:8663203, PMID:9295285
  Cofactors: Mn(2+)
  Location: Golgi apparatus, Golgi stack membrane; Single-pass type II membrane protein
  Function: Catalyzes the initial reaction in O-linked oligosaccharide biosynthesis, the transfer of an N-acetyl-D-galactosamine residue to a serine or threonine residue on the protein receptor (PubMed:16638743, PubMed:31932717, PubMed:8663203, PubMed:9295285). Has activity toward HIV envelope glycoprotein gp120, EA2, MUC2, MUC1A and MUC5AC (PubMed:8663203, PubMed:9295285). Probably glycosylates fibronectin in vivo (PubMed:9295285). Glycosylates FGF23 (PubMed:16638743, PubMed:31932717).
Member: Polypeptide N-acetylgalactosaminyltransferase 4, gene GALNT4, UniProt Q8N4A0, EC 2.4.1.41
  L-seryl-[protein] + UDP-N-acetyl-alpha-D-galactosamine = a 3-O-[N-acetyl-alpha-D-galactosaminyl]-L-seryl-[protein] + UDP + H(+) [RHEA:23956] PMID:10984485, PMID:16207894, PMID:29208955, PMID:9804815
  L-threonyl-[protein] + UDP-N-acetyl-alpha-D-galactosamine = a 3-O-[N-acetyl-alpha-D-galactosaminyl]-L-threonyl-[protein] + UDP + H(+) [RHEA:52424] PMID:10984485, PMID:16207894, PMID:29208955, PMID:9804815
  Cofactors: Mn(2+)
  Location: Golgi apparatus membrane; Single-pass type II membrane protein
  Evidence for the pathway: experimental (PMID:10984485, PMID:29208955, PMID:9804815)
Member: Polypeptide N-acetylgalactosaminyltransferase 5, gene GALNT5, UniProt Q7Z7M9, EC 2.4.1.41
  L-seryl-[protein] + UDP-N-acetyl-alpha-D-galactosamine = a 3-O-[N-acetyl-alpha-D-galactosaminyl]-L-seryl-[protein] + UDP + H(+) [RHEA:23956]
  L-threonyl-[protein] + UDP-N-acetyl-alpha-D-galactosamine = a 3-O-[N-acetyl-alpha-D-galactosaminyl]-L-threonyl-[protein] + UDP + H(+) [RHEA:52424]
  Cofactors: Mn(2+)
  Location: Golgi apparatus membrane; Single-pass type II membrane protein
Member: Polypeptide N-acetylgalactosaminyltransferase 6, gene GALNT6, UniProt Q8NCL4, EC 2.4.1.41
  L-seryl-[protein] + UDP-N-acetyl-alpha-D-galactosamine = a 3-O-[N-acetyl-alpha-D-galactosaminyl]-L-seryl-[protein] + UDP + H(+) [RHEA:23956] PMID:10464263
  L-threonyl-[protein] + UDP-N-acetyl-alpha-D-galactosamine = a 3-O-[N-acetyl-alpha-D-galactosaminyl]-L-threonyl-[protein] + UDP + H(+) [RHEA:52424] PMID:10464263, PMID:31932717
  Cofactors: Mn(2+)
  Location: Golgi apparatus membrane; Single-pass type II membrane protein
Member: N-acetylgalactosaminyltransferase 7, gene GALNT7, UniProt Q86SF2, EC 2.4.1.41
  L-seryl-[protein] + UDP-N-acetyl-alpha-D-galactosamine = a 3-O-[N-acetyl-alpha-D-galactosaminyl]-L-seryl-[protein] + UDP + H(+) [RHEA:23956] PMID:10544240, PMID:11925450
  L-threonyl-[protein] + UDP-N-acetyl-alpha-D-galactosamine = a 3-O-[N-acetyl-alpha-D-galactosaminyl]-L-threonyl-[protein] + UDP + H(+) [RHEA:52424] PMID:10544240, PMID:11925450
  Cofactors: Mn(2+)
  Location: Golgi apparatus membrane; Single-pass type II membrane protein
  Function: Glycopeptide transferase involved in O-linked oligosaccharide biosynthesis, which catalyzes the transfer of an N-acetyl-D-galactosamine residue to an already glycosylated peptide. In contrast to other proteins of the family, it does not act as a peptide transferase that transfers GalNAc onto serine or threonine residue on the protein receptor, but instead requires the prior addition of a GalNAc on a peptide before adding additional GalNAc moieties. Some peptide transferase activity is however not excluded, considering that its appropriate peptide substrate may remain unidentified.
  Evidence for the pathway: curator inference (PMID:10544240, PMID:11925450)
Member: Probable polypeptide N-acetylgalactosaminyltransferase 8, gene GALNT8, UniProt Q9NY28, EC 2.4.1.41
  L-seryl-[protein] + UDP-N-acetyl-alpha-D-galactosamine = a 3-O-[N-acetyl-alpha-D-galactosaminyl]-L-seryl-[protein] + UDP + H(+) [RHEA:23956]
  L-threonyl-[protein] + UDP-N-acetyl-alpha-D-galactosamine = a 3-O-[N-acetyl-alpha-D-galactosaminyl]-L-threonyl-[protein] + UDP + H(+) [RHEA:52424]
  Cofactors: Mn(2+)
  Location: Golgi apparatus membrane; Single-pass type II membrane protein
  Evidence for the pathway: by similarity
Member: Polypeptide N-acetylgalactosaminyltransferase 9, gene GALNT9, UniProt Q9HCQ5, EC 2.4.1.41
  L-seryl-[protein] + UDP-N-acetyl-alpha-D-galactosamine = a 3-O-[N-acetyl-alpha-D-galactosaminyl]-L-seryl-[protein] + UDP + H(+) [RHEA:23956] PMID:12407114
  L-threonyl-[protein] + UDP-N-acetyl-alpha-D-galactosamine = a 3-O-[N-acetyl-alpha-D-galactosaminyl]-L-threonyl-[protein] + UDP + H(+) [RHEA:52424] PMID:12407114
  Cofactors: Mn(2+)
  Location: Golgi apparatus membrane; Single-pass type II membrane protein
  Evidence for the pathway: experimental (PMID:12407114)
Member: Polypeptide N-acetylgalactosaminyltransferase-like 6, gene GALNTL6, UniProt Q49A17, EC 2.4.1.41
  L-seryl-[protein] + UDP-N-acetyl-alpha-D-galactosamine = a 3-O-[N-acetyl-alpha-D-galactosaminyl]-L-seryl-[protein] + UDP + H(+) [RHEA:23956]
  L-threonyl-[protein] + UDP-N-acetyl-alpha-D-galactosamine = a 3-O-[N-acetyl-alpha-D-galactosaminyl]-L-threonyl-[protein] + UDP + H(+) [RHEA:52424]
  Cofactors: Mn(2+)
  Location: Golgi apparatus membrane; Single-pass type II membrane protein
Member: Globoside alpha-1,3-N-acetylgalactosaminyltransferase 1, gene GBGT1, UniProt Q8N5D6, EC 2.4.1.-
  Cofactors: Mn(2+)
  Location: Golgi apparatus membrane; Single-pass type II membrane protein
  Function: Has lost the ability to synthesize Forssman glycolipid antigen (FORS1/FG) (PubMed:10506200). Might have acquired an alternative function in glycosphingolipid metabolism, but it remains to be established. It appears to have drifted more slowly than confirmed pseudogenes in the glycosyltransferase 6 family, suggesting that it has remained under evolutionary pressure.
Member: Beta-1,3-galactosyl-O-glycosyl-glycoprotein beta-1,6-N-acetylglucosaminyltransferase, gene GCNT1, UniProt Q02742, EC 2.4.1.102
  a 3-O-[beta-D-galactosyl-(1->3)-N-acetyl-alpha-D-galactosaminyl]-L-seryl-[protein] + UDP-N-acetyl-alpha-D-glucosamine => 3-O-{beta-D-galactosyl-(1->3)-[N-acetyl-beta-D-glucosaminyl-(1->6)]-N-acetyl-alpha-D-galactosaminyl}-L-seryl-[protein] + UDP + H(+) [RHEA:56212] PMID:1329093
  a 3-O-[beta-D-galactosyl-(1->3)-N-acetyl-alpha-D-galactosaminyl]-L-threonyl-[protein] + UDP-N-acetyl-alpha-D-glucosamine => a 3-O-{beta-D-galactosyl-(1->3)-[N-acetyl-beta-D-glucosaminyl-(1->6)]-N-acetyl-alpha-D-galactosaminyl}-L-threonyl-[protein] + UDP + H(+) [RHEA:56216] PMID:1329093
  a globoside GalGb4Cer + UDP-N-acetyl-alpha-D-glucosamine => a globoside GlcNAc-(beta1->6)-GalGb4Cer + UDP + H(+) [RHEA:56900]
  a ganglioside GA1 + UDP-N-acetyl-alpha-D-glucosamine => a ganglioside beta-D-GlcNAc-(1->6)-GA1 + UDP + H(+) [RHEA:69691]
  Location: Golgi apparatus membrane; Single-pass type II membrane protein
  Function: Glycosyltransferase that catalyzes the transfer of an N-acetylglucosamine (GlcNAc) moiety in beta1-6 linkage from UDP-GlcNAc onto mucin-type core 1 O-glycan to form the branched mucin-type core 2 O-glycan (PubMed:1329093, PubMed:23027862). The catalysis is metal ion-independent and occurs with inversion of the anomeric configuration of sugar donor (By similarity). Selectively involved in synthesis of mucin-type core 2 O-glycans that serve as scaffolds for the display of selectin ligand sialyl Lewis X epitope by myeloid cells, with an impact on homeostasis and recruitment to inflammatory sites (By similarity). Can also act on glycolipid substrates. Transfers GlcNAc moiety to GalGb4Cer globosides in a reaction step to the synthesis of stage-specific embryonic antigen 1 (SSEA-1) determinant (By similarity). Can use Galbeta1-3GalNAcalpha1- and Galbeta1-3GalNAcbeta1- oligosaccharide derivatives as acceptor substrates (By similarity).
  Evidence for the pathway: experimental (PMID:1329093)
Member: N-acetyllactosaminide beta-1,6-N-acetylglucosaminyl-transferase, gene GCNT2, UniProt Q8N0V5, EC 2.4.1.150
  a beta-D-Gal-(1->4)-beta-D-GlcNAc-(1->3)-beta-D-Gal-(1->4)-beta-D-GlcNAc derivative + UDP-N-acetyl-alpha-D-glucosamine = a beta-D-Gal-(1->4)-beta-D-GlcNAc-(1->3)-[beta-D-GlcNAc-(1->6)]-beta-D-Gal-(1->4)-N-acetyl-beta-D-GlcNAc derivative + UDP + H(+) [RHEA:54820] PMID:12424189, PMID:8449405
  Location: Golgi apparatus membrane; Single-pass type II membrane protein
  Function: Branching enzyme that converts linear into branched poly-N-acetyllactosaminoglycans (PubMed:12424189, PubMed:8449405). Introduces the blood group I antigen during embryonic development. It is closely associated with the development and maturation of erythroid cells.
  Function: [Isoform C]: Determines the expression of the blood group I antigen in erythrocytes.
Member: Beta-1,3-galactosyl-O-glycosyl-glycoprotein beta-1,6-N-acetylglucosaminyltransferase 3, gene GCNT3, UniProt O95395, EC 2.4.1.102, 2.4.1.148, 2.4.1.150
  a 3-O-[beta-D-galactosyl-(1->3)-N-acetyl-alpha-D-galactosaminyl]-L-seryl-[protein] + UDP-N-acetyl-alpha-D-glucosamine = 3-O-{beta-D-galactosyl-(1->3)-[N-acetyl-beta-D-glucosaminyl-(1->6)]-N-acetyl-alpha-D-galactosaminyl}-L-seryl-[protein] + UDP + H(+) [RHEA:56212] PMID:9915862
  a 3-O-[beta-D-galactosyl-(1->3)-N-acetyl-alpha-D-galactosaminyl]-L-threonyl-[protein] + UDP-N-acetyl-alpha-D-glucosamine = a 3-O-{beta-D-galactosyl-(1->3)-[N-acetyl-beta-D-glucosaminyl-(1->6)]-N-acetyl-alpha-D-galactosaminyl}-L-threonyl-[protein] + UDP + H(+) [RHEA:56216] PMID:9915862
  a beta-D-Gal-(1->4)-beta-D-GlcNAc-(1->3)-beta-D-Gal-(1->4)-beta-D-GlcNAc derivative + UDP-N-acetyl-alpha-D-glucosamine = a beta-D-Gal-(1->4)-beta-D-GlcNAc-(1->3)-[beta-D-GlcNAc-(1->6)]-beta-D-Gal-(1->4)-N-acetyl-beta-D-GlcNAc derivative + UDP + H(+) [RHEA:54820] PMID:9915862
  3-O-[N-acetyl-beta-D-glucosaminyl-(1->3)-N-acetyl-alpha-D-galactosaminyl]-L-seryl-[protein] + UDP-N-acetyl-alpha-D-glucosamine = 3-O-[N-acetyl-beta-D-glucosaminyl-(1->3)-[N-acetyl-beta-D-glucosaminyl-(1->6)]-N-acetyl-alpha-D-galactosaminyl]-L-seryl-[protein] + UDP + H(+) [RHEA:56188] PMID:9915862
  a 3-O-[N-acetyl-beta-D-glucosaminyl-(1->3)-N-acetyl-alpha-D-galactosaminyl]-L-threonyl-[protein] + UDP-N-acetyl-alpha-D-glucosamine = 3-O-[N-acetyl-beta-D-glucosaminyl-(1->3)-[N-acetyl-beta-D-glucosaminyl-(1->6)]-N-acetyl-alpha-D-galactosaminyl]-L-threonyl-[protein] + UDP + H(+) [RHEA:56192] PMID:9915862
  Location: Golgi apparatus membrane; Single-pass type II membrane protein
Member: Beta-1,3-galactosyl-O-glycosyl-glycoprotein beta-1,6-N-acetylglucosaminyltransferase 4, gene GCNT4, UniProt Q9P109, EC 2.4.1.102
  a 3-O-[beta-D-galactosyl-(1->3)-N-acetyl-alpha-D-galactosaminyl]-L-seryl-[protein] + UDP-N-acetyl-alpha-D-glucosamine = 3-O-{beta-D-galactosyl-(1->3)-[N-acetyl-beta-D-glucosaminyl-(1->6)]-N-acetyl-alpha-D-galactosaminyl}-L-seryl-[protein] + UDP + H(+) [RHEA:56212] PMID:10753916
  a 3-O-[beta-D-galactosyl-(1->3)-N-acetyl-alpha-D-galactosaminyl]-L-threonyl-[protein] + UDP-N-acetyl-alpha-D-glucosamine = a 3-O-{beta-D-galactosyl-(1->3)-[N-acetyl-beta-D-glucosaminyl-(1->6)]-N-acetyl-alpha-D-galactosaminyl}-L-threonyl-[protein] + UDP + H(+) [RHEA:56216] PMID:10753916
  Location: Golgi apparatus membrane; Single-pass type II membrane protein
  Function: Glycosyltransferase that mediates core 2 O-glycan branching, an important step in mucin-type biosynthesis. Does not have core 4 O-glycan or I-branching enzyme activity.
Member: Probable beta-1,3-galactosyl-O-glycosyl-glycoprotein beta-1,6-N-acetylglucosaminyltransferase 7, gene GCNT7, UniProt Q6ZNI0, EC 2.4.1.-
  Location: Golgi apparatus membrane; Single-pass type II membrane protein
  Function: Probable glycosyltransferase.
  Evidence for the pathway: by similarity
Member: Dolichyl-diphosphooligosaccharide--protein glycosyltransferase subunit KCP2, gene KRTCAP2, UniProt Q8N6L1
  Location: Endoplasmic reticulum. Endoplasmic reticulum membrane; Multi-pass membrane protein
  Function: Subunit of STT3A-containing oligosaccharyl transferase (OST-A) complex that catalyzes the initial transfer of a defined glycan (Glc(3)Man(9)GlcNAc(2) in eukaryotes) from the lipid carrier dolichol-pyrophosphate to an asparagine residue within an Asn-Xaa-Ser/Thr consensus motif in nascent polypeptide chains, the first step in protein N-glycosylation (PubMed:22467853, PubMed:28860277). N-glycosylation occurs cotranslationally and the complex associates with the Sec61 complex at the channel-forming translocon complex that mediates protein translocation across the endoplasmic reticulum (ER) (PubMed:22467853, PubMed:28860277). Within the OST-A complex, acts as an adapter that anchors the OST-A complex to the Sec61 complex (PubMed:28860277). May be involved in N-glycosylation of APP (amyloid-beta precursor protein) (PubMed:21768116). Can modulate gamma-secretase cleavage of APP by enhancing endoprotelysis of PSEN1 (PubMed:21768116).
  Evidence for the pathway: experimental (PMID:22467853, PMID:28860277)
Member: Xylosyl- and glucuronyltransferase LARGE1, gene LARGE1, UniProt O95461, EC 2.4.-.-, 2.4.2.-, 2.4.1.-
  3-O-[beta-D-GlcA-(1->3)-beta-D-Xyl-(1->4)-Rib-ol-P-Rib-ol-P-3-beta-D-GalNAc-(1->3)-beta-D-GlcNAc-(1->4)-(O-6-P-alpha-D-Man)]-Thr-[protein] + UDP-alpha-D-xylose => 3-O-[alpha-D-Xyl-(1->3)-beta-D-GlcA-(1->4)-beta-D-Xyl-(1->4)-Rib-ol-P-Rib-ol-P-3-beta-D-GalNAc-(1->3)-beta-D-GlcNAc-(1->4)-(O-6-P-alpha-D-Man)]-Thr-[protein] + UDP + H(+) [RHEA:57336] PMID:22223806, PMID:23125099, PMID:25279697, PMID:25279699
  3-O-{(1->[3)-alpha-D-Xyl-(1->3)-beta-D-GlcA-(1->](n)-4)-beta-D-Xyl-(1->4)-Rib-ol-P-Rib-ol-P-3-beta-D-GalNAc-(1->3)-beta-D-GlcNAc-(1->4)-O-6-P-alpha-D-Man}-L-Thr-[protein] + UDP-alpha-D-glucuronate => 3-O-{beta-D-GlcA-(1->[3)-alpha-D-Xyl-(1->3)-beta-D-GlcA-(1->](n)-4)-beta-D-Xyl-(1->4)-Rib-ol-P-Rib-ol-P-3-beta-D-GalNAc-(1->3)-beta-D-GlcNAc-(1->4)-O-6-P-alpha-D-Man}-L-Thr-[protein] + UDP + H(+) [RHEA:67924] PMID:22223806, PMID:23125099, PMID:25138275, PMID:25279697, PMID:25279699, PMID:32975514
  3-O-{beta-D-GlcA-(1->[3)-alpha-D-Xyl-(1->3)-beta-D-GlcA-(1->](n)-4)-beta-D-Xyl-(1->4)-Rib-ol-P-Rib-ol-P-3-beta-D-GalNAc-(1->3)-beta-D-GlcNAc-(1->4)-O-6-P-alpha-D-Man}-L-Thr-[protein] + UDP-alpha-D-xylose => 3-O-{(1->[3)-alpha-D-Xyl-(1->3)-beta-D-GlcA-(1->](n+1)-4)-beta-D-Xyl-(1->4)-Rib-ol-P-Rib-ol-P-3-beta-D-GalNAc-(1->3)-beta-D-GlcNAc-(1->4)-O-6-P-alpha-D-Man}-L-Thr-[protein] + UDP + H(+) [RHEA:68368] PMID:22223806, PMID:25279697, PMID:25279699
  Cofactors: Mn(2+)
  Location: Golgi apparatus membrane; Single-pass type II membrane protein
  Function: Bifunctional glycosyltransferase with both alpha-1,3-xylosyltransferase and beta-1,3-glucuronyltransferase activities involved in the maturation of alpha-dystroglycan (DAG1) by glycosylation leading to DAG1 binding to laminin G-like domain-containing extracellular proteins with high affinity (PubMed:15661757, PubMed:15752776, PubMed:21987822, PubMed:22223806, PubMed:23125099, PubMed:25279697, PubMed:25279699). Elongates the glucuronyl-beta-1,4-xylose-beta disaccharide primer structure initiated by B4GAT1 by adding repeating units [-3-Xylose-alpha-1,3-GlcA-beta-1-] to produce a heteropolysaccharide (PubMed:22223806, PubMed:23125099, PubMed:25138275, PubMed:25279697, PubMed:25279699, PubMed:32975514). Requires the phosphorylation of core M3 (O-mannosyl trisaccharide) by POMK to elongate the glucuronyl-beta-1,4-xylose-beta disaccharide primer (PubMed:21987822). Plays a key role in skeletal muscle function and regeneration (By similarity).
  Evidence for the pathway: experimental (PMID:25279697, PMID:25279699)
Member: Xylosyl- and glucuronyltransferase LARGE2, gene LARGE2, UniProt Q8N3Y3, EC 2.4.-.-, 2.4.2.-, 2.4.1.-
  3-O-[beta-D-GlcA-(1->3)-beta-D-Xyl-(1->4)-Rib-ol-P-Rib-ol-P-3-beta-D-GalNAc-(1->3)-beta-D-GlcNAc-(1->4)-(O-6-P-alpha-D-Man)]-Thr-[protein] + UDP-alpha-D-xylose => 3-O-[alpha-D-Xyl-(1->3)-beta-D-GlcA-(1->4)-beta-D-Xyl-(1->4)-Rib-ol-P-Rib-ol-P-3-beta-D-GalNAc-(1->3)-beta-D-GlcNAc-(1->4)-(O-6-P-alpha-D-Man)]-Thr-[protein] + UDP + H(+) [RHEA:57336]
  3-O-{(1->[3)-alpha-D-Xyl-(1->3)-beta-D-GlcA-(1->](n)-4)-beta-D-Xyl-(1->4)-Rib-ol-P-Rib-ol-P-3-beta-D-GalNAc-(1->3)-beta-D-GlcNAc-(1->4)-O-6-P-alpha-D-Man}-L-Thr-[protein] + UDP-alpha-D-glucuronate => 3-O-{beta-D-GlcA-(1->[3)-alpha-D-Xyl-(1->3)-beta-D-GlcA-(1->](n)-4)-beta-D-Xyl-(1->4)-Rib-ol-P-Rib-ol-P-3-beta-D-GalNAc-(1->3)-beta-D-GlcNAc-(1->4)-O-6-P-alpha-D-Man}-L-Thr-[protein] + UDP + H(+) [RHEA:67924]
  3-O-{beta-D-GlcA-(1->[3)-alpha-D-Xyl-(1->3)-beta-D-GlcA-(1->](n)-4)-beta-D-Xyl-(1->4)-Rib-ol-P-Rib-ol-P-3-beta-D-GalNAc-(1->3)-beta-D-GlcNAc-(1->4)-O-6-P-alpha-D-Man}-L-Thr-[protein] + UDP-alpha-D-xylose => 3-O-{(1->[3)-alpha-D-Xyl-(1->3)-beta-D-GlcA-(1->](n+1)-4)-beta-D-Xyl-(1->4)-Rib-ol-P-Rib-ol-P-3-beta-D-GalNAc-(1->3)-beta-D-GlcNAc-(1->4)-O-6-P-alpha-D-Man}-L-Thr-[protein] + UDP + H(+) [RHEA:68368]
  Cofactors: Mn(2+)
  Location: Golgi apparatus membrane; Single-pass type II membrane protein
  Function: Bifunctional glycosyltransferase with both alpha-1,3-xylosyltransferase and beta-1,3-glucuronyltransferase activities involved in the maturation of alpha-dystroglycan (DAG1) by glycosylation leading to DAG1 binding to laminin G-like domain-containing extracellular proteins with high affinity and in a phosphorylated-O-mannosyl trisaccharide dependent manner (PubMed:15661757, PubMed:15752776, PubMed:25138275). Elongates the glucuronyl-beta-1,4-xylose-beta disaccharide primer structure by adding repeating units [-3-Xylose-alpha-1,3-GlcA-beta-1-] to produce a heteropolysaccharide (By similarity). Supports the maturation of DAG1 more effectively than LARGE1 (PubMed:15752776). In addition, can modify both heparan sulfate (HS)- and chondroitin/dermatan sulfate (CS/DS)-proteoglycans (PGs), namely GPC4, with a glycosaminoglycan (GAG)-like polysaccharide composed of xylose and glucuronic acid to confer laminin binding (By similarity).
  Evidence for the pathway: experimental (PMID:15661757, PMID:15752776, PMID:25138275)
Member: Dolichyl-diphosphooligosaccharide--protein glycosyltransferase subunit MAGT1, gene MAGT1, UniProt Q9H0U3
  Location: Cell membrane; Multi-pass membrane protein. Endoplasmic reticulum. Endoplasmic reticulum membrane; Multi-pass membrane protein
  Function: Accessory component of the STT3B-containing form of the N-oligosaccharyl transferase (OST) complex which catalyzes the transfer of a high mannose oligosaccharide from a lipid-linked oligosaccharide donor to an asparagine residue within an Asn-Xaa-Ser/Thr consensus motif in nascent polypeptide chains (PubMed:31831667). Involved in N-glycosylation of STT3B-dependent substrates (PubMed:31831667). Specifically required for the glycosylation of a subset of acceptor sites that are near cysteine residues; in this function seems to act redundantly with TUSC3. In its oxidized form proposed to form transient mixed disulfides with a glycoprotein substrate to facilitate access of STT3B to the unmodified acceptor site. Also has oxidoreductase-independent functions in the STT3B-containing OST complex possibly involving substrate recognition. Could indirectly play a role in Mg(2+) transport in epithelial cells (Probable).
  Evidence for the pathway: experimental (PMID:31831667)
Member: Mannosyl-oligosaccharide 1,2-alpha-mannosidase IA, gene MAN1A1, UniProt P33908, EC 3.2.1.113
  N(4)-(alpha-D-Man-(1->2)-alpha-D-Man-(1->2)-alpha-D-Man-(1->3)-[alpha-D-Man-(1->2)-alpha-D-Man-(1->3)-[alpha-D-Man-(1->2)-alpha-D-Man-(1->6)]-alpha-D-Man-(1->6)]-beta-D-Man-(1->4)-beta-D-GlcNAc-(1->4)-beta-D-GlcNAc)-L-asparaginyl-[protein] (N-glucan mannose isomer 9A1,2,3B1,2,3) + 4 H2O = N(4)-(alpha-D-Man-(1->3)-[alpha-D-Man-(1->3)-[alpha-D-Man-(1->6)]-alpha-D-Man-(1->6)]-beta-D-Man-(1->4)-beta-D-GlcNAc-(1->4)-beta-D-GlcNAc)-L-asparaginyl-[protein] (N-glucan mannose isomer 5A1,2) + 4 beta-D-mannose [RHEA:56008]
  N(4)-(alpha-D-Man-(1->2)-alpha-D-Man-(1->2)-alpha-D-Man-(1->3)-[alpha-D-Man-(1->3)-[alpha-D-Man-(1->2)-alpha-D-Man-(1->6)]-alpha-D-Man-(1->6)]-beta-D-Man-(1->4)-beta-D-GlcNAc-(1->4)-beta-D-GlcNAc)-L-asparaginyl-[protein] (N-glucan mannose isomer 8A1,2,3B1,3) + 3 H2O = N(4)-(alpha-D-Man-(1->3)-[alpha-D-Man-(1->3)-[alpha-D-Man-(1->6)]-alpha-D-Man-(1->6)]-beta-D-Man-(1->4)-beta-D-GlcNAc-(1->4)-beta-D-GlcNAc)-L-asparaginyl-[protein] (N-glucan mannose isomer 5A1,2) + 3 beta-D-mannose [RHEA:56028]
  Cofactors: Ca(2+)
  Regulation: Inhibited by both 1-deoxymannojirimycin and kifunensine.
  Location: Golgi apparatus membrane; Single-pass type II membrane protein
  Evidence for the pathway: by similarity
Member: Mannosyl-oligosaccharide 1,2-alpha-mannosidase IB, gene MAN1A2, UniProt O60476, EC 3.2.1.113
  N(4)-(alpha-D-Man-(1->2)-alpha-D-Man-(1->2)-alpha-D-Man-(1->3)-[alpha-D-Man-(1->2)-alpha-D-Man-(1->3)-[alpha-D-Man-(1->2)-alpha-D-Man-(1->6)]-alpha-D-Man-(1->6)]-beta-D-Man-(1->4)-beta-D-GlcNAc-(1->4)-beta-D-GlcNAc)-L-asparaginyl-[protein] (N-glucan mannose isomer 9A1,2,3B1,2,3) + 4 H2O = N(4)-(alpha-D-Man-(1->3)-[alpha-D-Man-(1->3)-[alpha-D-Man-(1->6)]-alpha-D-Man-(1->6)]-beta-D-Man-(1->4)-beta-D-GlcNAc-(1->4)-beta-D-GlcNAc)-L-asparaginyl-[protein] (N-glucan mannose isomer 5A1,2) + 4 beta-D-mannose [RHEA:56008]
  N(4)-(alpha-D-Man-(1->2)-alpha-D-Man-(1->2)-alpha-D-Man-(1->3)-[alpha-D-Man-(1->3)-[alpha-D-Man-(1->2)-alpha-D-Man-(1->6)]-alpha-D-Man-(1->6)]-beta-D-Man-(1->4)-beta-D-GlcNAc-(1->4)-beta-D-GlcNAc)-L-asparaginyl-[protein] (N-glucan mannose isomer 8A1,2,3B1,3) + 3 H2O = N(4)-(alpha-D-Man-(1->3)-[alpha-D-Man-(1->3)-[alpha-D-Man-(1->6)]-alpha-D-Man-(1->6)]-beta-D-Man-(1->4)-beta-D-GlcNAc-(1->4)-beta-D-GlcNAc)-L-asparaginyl-[protein] (N-glucan mannose isomer 5A1,2) + 3 beta-D-mannose [RHEA:56028]
  Cofactors: Ca(2+)
  Regulation: Inhibited by both 1-deoxymannojirimycin and kifunensine.
  Location: Golgi apparatus membrane; Single-pass type II membrane protein
  Function: Involved in the maturation of Asn-linked oligosaccharides. Progressively trim alpha-1,2-linked mannose residues from Man(9)GlcNAc(2) to produce Man(5)GlcNAc(2).
  Evidence for the pathway: by similarity
Member: Endoplasmic reticulum mannosyl-oligosaccharide 1,2-alpha-mannosidase, gene MAN1B1, UniProt Q9UKM7, EC 3.2.1.113
  N(4)-(alpha-D-Man-(1->2)-alpha-D-Man-(1->2)-alpha-D-Man-(1->3)-[alpha-D-Man-(1->2)-alpha-D-Man-(1->3)-[alpha-D-Man-(1->2)-alpha-D-Man-(1->6)]-alpha-D-Man-(1->6)]-beta-D-Man-(1->4)-beta-D-GlcNAc-(1->4)-beta-D-GlcNAc)-L-asparaginyl-[protein] (N-glucan mannose isomer 9A1,2,3B1,2,3) + 4 H2O = N(4)-(alpha-D-Man-(1->3)-[alpha-D-Man-(1->3)-[alpha-D-Man-(1->6)]-alpha-D-Man-(1->6)]-beta-D-Man-(1->4)-beta-D-GlcNAc-(1->4)-beta-D-GlcNAc)-L-asparaginyl-[protein] (N-glucan mannose isomer 5A1,2) + 4 beta-D-mannose [RHEA:56008] PMID:10409699, PMID:12090241, PMID:15713668
  N(4)-(alpha-D-Man-(1->2)-alpha-D-Man-(1->2)-alpha-D-Man-(1->3)-[alpha-D-Man-(1->3)-[alpha-D-Man-(1->2)-alpha-D-Man-(1->6)]-alpha-D-Man-(1->6)]-beta-D-Man-(1->4)-beta-D-GlcNAc-(1->4)-beta-D-GlcNAc)-L-asparaginyl-[protein] (N-glucan mannose isomer 8A1,2,3B1,3) + 3 H2O = N(4)-(alpha-D-Man-(1->3)-[alpha-D-Man-(1->3)-[alpha-D-Man-(1->6)]-alpha-D-Man-(1->6)]-beta-D-Man-(1->4)-beta-D-GlcNAc-(1->4)-beta-D-GlcNAc)-L-asparaginyl-[protein] (N-glucan mannose isomer 5A1,2) + 3 beta-D-mannose [RHEA:56028] PMID:10409699, PMID:12090241, PMID:15713668
  Cofactors: Ca(2+)
  Regulation: Inhibited by both 1-deoxymannojirimycin (dMNJ) and kifunensine.
  Location: Endoplasmic reticulum membrane; Single-pass type II membrane protein
  Function: Involved in glycoprotein quality control targeting of misfolded glycoproteins for degradation. It primarily trims a single alpha-1,2-linked mannose residue from Man(9)GlcNAc(2) to produce Man(8)GlcNAc(2), but at high enzyme concentrations, as found in the ER quality control compartment (ERQC), it further trims the carbohydrates to Man(5-6)GlcNAc(2).
  Evidence for the pathway: by similarity
Member: Mannosyl-oligosaccharide 1,2-alpha-mannosidase IC, gene MAN1C1, UniProt Q9NR34, EC 3.2.1.113
  N(4)-(alpha-D-Man-(1->2)-alpha-D-Man-(1->2)-alpha-D-Man-(1->3)-[alpha-D-Man-(1->2)-alpha-D-Man-(1->3)-[alpha-D-Man-(1->2)-alpha-D-Man-(1->6)]-alpha-D-Man-(1->6)]-beta-D-Man-(1->4)-beta-D-GlcNAc-(1->4)-beta-D-GlcNAc)-L-asparaginyl-[protein] (N-glucan mannose isomer 9A1,2,3B1,2,3) + 4 H2O = N(4)-(alpha-D-Man-(1->3)-[alpha-D-Man-(1->3)-[alpha-D-Man-(1->6)]-alpha-D-Man-(1->6)]-beta-D-Man-(1->4)-beta-D-GlcNAc-(1->4)-beta-D-GlcNAc)-L-asparaginyl-[protein] (N-glucan mannose isomer 5A1,2) + 4 beta-D-mannose [RHEA:56008]
  N(4)-(alpha-D-Man-(1->2)-alpha-D-Man-(1->2)-alpha-D-Man-(1->3)-[alpha-D-Man-(1->3)-[alpha-D-Man-(1->2)-alpha-D-Man-(1->6)]-alpha-D-Man-(1->6)]-beta-D-Man-(1->4)-beta-D-GlcNAc-(1->4)-beta-D-GlcNAc)-L-asparaginyl-[protein] (N-glucan mannose isomer 8A1,2,3B1,3) + 3 H2O = N(4)-(alpha-D-Man-(1->3)-[alpha-D-Man-(1->3)-[alpha-D-Man-(1->6)]-alpha-D-Man-(1->6)]-beta-D-Man-(1->4)-beta-D-GlcNAc-(1->4)-beta-D-GlcNAc)-L-asparaginyl-[protein] (N-glucan mannose isomer 5A1,2) + 3 beta-D-mannose [RHEA:56028]
  Cofactors: Ca(2+)
  Regulation: Inhibited by both 1-deoxymannojirimycin and kifunensine.
  Location: Golgi apparatus membrane; Single-pass type II membrane protein
  Evidence for the pathway: by similarity
Member: Alpha-mannosidase 2, gene MAN2A1, UniProt Q16706, EC 3.2.1.114
  N(4)-{beta-D-GlcNAc-(1->2)-alpha-D-Man-(1->3)-[alpha-D-Man-(1->3)-[alpha-D-Man-(1->6)]-alpha-D-Man-(1->6)]-beta-D-Man-(1->4)-beta-D-GlcNAc-(1->4)-beta-D-GlcNAc}-L-asparaginyl-[protein] + 2 H2O => 2 alpha-D-mannopyranose + an N(4)-{beta-D-GlcNAc-(1->2)-alpha-D-Man-(1->3)-[alpha-D-Man-(1->6)]-beta-D-Man-(1->4)-beta-D-GlcNAc-(1->4)-beta-D-GlcNAc}-L-asparaginyl-[protein] [RHEA:56052] PMID:36280670
  Cofactors: Zn(2+)
  Location: Golgi apparatus membrane; Single-pass type II membrane protein
  Function: Catalyzes the first committed step in the biosynthesis of complex N-glycans. It controls conversion of high mannose to complex N-glycans; the final hydrolytic step in the N-glycan maturation pathway.
  Evidence for the pathway: experimental (PMID:36280670)
Member: Alpha-mannosidase 2x, gene MAN2A2, UniProt P49641, EC 3.2.1.114
  N(4)-{beta-D-GlcNAc-(1->2)-alpha-D-Man-(1->3)-[alpha-D-Man-(1->3)-[alpha-D-Man-(1->6)]-alpha-D-Man-(1->6)]-beta-D-Man-(1->4)-beta-D-GlcNAc-(1->4)-beta-D-GlcNAc}-L-asparaginyl-[protein] + 2 H2O = 2 alpha-D-mannopyranose + an N(4)-{beta-D-GlcNAc-(1->2)-alpha-D-Man-(1->3)-[alpha-D-Man-(1->6)]-beta-D-Man-(1->4)-beta-D-GlcNAc-(1->4)-beta-D-GlcNAc}-L-asparaginyl-[protein] [RHEA:56052]
  Cofactors: Zn(2+)
  Location: Golgi apparatus membrane; Single-pass type II membrane protein
  Function: Catalyzes the first committed step in the biosynthesis of complex N-glycans. It controls conversion of high mannose to complex N-glycans; the final hydrolytic step in the N-glycan maturation pathway.
Member: Alpha-1,3-mannosyl-glycoprotein 2-beta-N-acetylglucosaminyltransferase, gene MGAT1, UniProt P26572, EC 2.4.1.101
  N(4)-(alpha-D-Man-(1->3)-[alpha-D-Man-(1->3)-[alpha-D-Man-(1->6)]-alpha-D-Man-(1->6)]-beta-D-Man-(1->4)-beta-D-GlcNAc-(1->4)-beta-D-GlcNAc)-L-asparaginyl-[protein] (N-glucan mannose isomer 5A1,2) + UDP-N-acetyl-alpha-D-glucosamine => N(4)-{beta-D-GlcNAc-(1->2)-alpha-D-Man-(1->3)-[alpha-D-Man-(1->3)-[alpha-D-Man-(1->6)]-alpha-D-Man-(1->6)]-beta-D-Man-(1->4)-beta-D-GlcNAc-(1->4)-beta-D-GlcNAc}-L-asparaginyl-[protein] + UDP + H(+) [RHEA:11456] PMID:1702225, PMID:36280670
  an N(4)-{alpha-D-Man-(1->3)-[alpha-D-Man-(1->6)]-beta-D-Man-(1->4)-beta-D-GlcNAc-(1->4)-beta-D-GlcNAc}-L-asparaginyl-[protein] + UDP-N-acetyl-alpha-D-glucosamine => an N(4)-{beta-D-GlcNAc-(1->2)-alpha-D-Man-(1->3)-[alpha-D-Man-(1->6)]-beta-D-Man-(1->4)-beta-D-GlcNAc-(1->4)-beta-D-GlcNAc}-L-asparaginyl-[protein] + UDP + H(+) [RHEA:84123] PMID:36280670
  Cofactors: Mn(2+)
  Location: Golgi apparatus membrane; Single-pass type II membrane protein. Cytoplasm, perinuclear region
  Function: Initiates complex N-linked carbohydrate formation. Essential for the conversion of high-mannose to hybrid and complex N-glycans.
  Evidence for the pathway: experimental (PMID:1702225)
Member: Alpha-1,6-mannosyl-glycoprotein 2-beta-N-acetylglucosaminyltransferase, gene MGAT2, UniProt Q10469, EC 2.4.1.143
  an N(4)-{beta-D-GlcNAc-(1->2)-alpha-D-Man-(1->3)-[alpha-D-Man-(1->6)]-beta-D-Man-(1->4)-beta-D-GlcNAc-(1->4)-beta-D-GlcNAc}-L-asparaginyl-[protein] + UDP-N-acetyl-alpha-D-glucosamine => N(4)-{beta-D-GlcNAc-(1->2)-alpha-D-Man-(1->3)-[beta-D-GlcNAc-(1->2)-alpha-D-Man-(1->6)]-beta-D-Man-(1->4)-beta-D-GlcNAc-(1->4)-beta-D-GlcNAc}-L-asparaginyl-[protein] + UDP + H(+) [RHEA:12941] PMID:29666272, PMID:36280670, PMID:7635144, PMID:8808595
  Cofactors: Mn(2+)
  Location: Golgi apparatus membrane; Single-pass type II membrane protein
  Function: Plays an essential role in protein N-glycosylation. Catalyzes the transfer of N-acetylglucosamine (GlcNAc) onto the free terminal mannose moiety in the core structure of the nascent N-linked glycan chain, giving rise to the second branch in complex glycans.
  Evidence for the pathway: experimental (PMID:11228641, PMID:29666272, PMID:36280670, PMID:7635144, PMID:8808595)
Member: Beta-1,4-mannosyl-glycoprotein 4-beta-N-acetylglucosaminyltransferase, gene MGAT3, UniProt Q09327, EC 2.4.1.144
  N(4)-{beta-D-GlcNAc-(1->2)-alpha-D-Man-(1->3)-[beta-D-GlcNAc-(1->2)-alpha-D-Man-(1->6)]-beta-D-Man-(1->4)-beta-D-GlcNAc-(1->4)-beta-D-GlcNAc}-L-asparaginyl-[protein] + UDP-N-acetyl-alpha-D-glucosamine => N(4)-{beta-D-GlcNAc-(1->2)-alpha-D-Man-(1->3)-[beta-D-GlcNAc-(1->4)]-[beta-D-GlcNAc-(1->2)-alpha-D-Man-(1->6)]-beta-D-Man-(1->4)-beta-D-GlcNAc-(1->4)-beta-D-GlcNAc}-L-asparaginyl-[protein] + UDP + H(+) [RHEA:15509] PMID:37632720, PMID:19403558
  an N(4)-{beta-D-GlcNAc-(1->2)-alpha-D-Man-(1->3)-[beta-D-GlcNAc-(1->2)-alpha-D-Man-(1->6)]-beta-D-Man-(1->4)-beta-D-GlcNAc-(1->4)-[alpha-L-Fuc-(1->6)]-beta-D-GlcNAc}-L-asparaginyl-[protein] + UDP-N-acetyl-alpha-D-glucosamine => an N(4)-{beta-D-GlcNAc-(1->2)-alpha-D-Man-(1->3)-[beta-D-GlcNAc-(1->4)]-[beta-D-GlcNAc-(1->2)-alpha-D-Man-(1->6)]-beta-D-Man-(1->4)-beta-D-GlcNAc-(1->4)-[alpha-L-Fuc-(1->6)]-beta-D-GlcNAc}-L-asparaginyl-[protein] + UDP + H(+) [RHEA:83967] PMID:37632720
  an N(4)-{beta-D-GlcNAc-(1->2)-alpha-D-Man-(1->3)-[beta-D-Gal-(1->4)-beta-D-GlcNAc-(1->2)-alpha-D-Man-(1->6)]-beta-D-Man-(1->4)-beta-D-GlcNAc-(1->4)-[alpha-L-Fuc-(1->6)]-beta-D-GlcNAc}-L-asparaginyl-[protein] + UDP-N-acetyl-alpha-D-glucosamine => an N(4)-{beta-D-GlcNAc-(1->2)-alpha-D-Man-(1->3)-[beta-D-GlcNAc-(1->4)]-[beta-D-Gal-(1->4)-beta-D-GlcNAc-(1->2)-alpha-D-Man-(1->6)]-beta-D-Man-(1->4)-beta-D-GlcNAc-(1->4)-[alpha-L-Fuc-(1->6)]-beta-D-GlcNAc}-L-asparaginyl-[protein] + UDP + H(+) [RHEA:85375] PMID:37632720
  Location: Golgi apparatus, Golgi stack membrane; Single-pass type II membrane protein
  Evidence for the pathway: experimental (PMID:19403558, PMID:27872474, PMID:37632720)
Member: Alpha-1,3-mannosyl-glycoprotein 4-beta-N-acetylglucosaminyltransferase A, gene MGAT4A, UniProt Q9UM21, EC 2.4.1.145
  an N(4)-{beta-D-GlcNAc-(1->2)-alpha-D-Man-(1->3)-[alpha-D-Man-(1->6)]-beta-D-Man-(1->4)-beta-D-GlcNAc-(1->4)-beta-D-GlcNAc}-L-asparaginyl-[protein] + UDP-N-acetyl-alpha-D-glucosamine => an N(4)-{beta-D-GlcNAc-(1->2)-[beta-D-GlcNAc-(1->4)]-alpha-D-Man-(1->3)-[alpha-D-Man-(1->6)]-beta-D-Man-(1->4)-beta-D-GlcNAc-(1->4)-beta-D-GlcNAc}-L-asparaginyl-[protein] + UDP + H(+) [RHEA:69615] PMID:17006639
  N(4)-{beta-D-GlcNAc-(1->2)-alpha-D-Man-(1->3)-[beta-D-GlcNAc-(1->2)-alpha-D-Man-(1->6)]-beta-D-Man-(1->4)-beta-D-GlcNAc-(1->4)-beta-D-GlcNAc}-L-asparaginyl-[protein] + UDP-N-acetyl-alpha-D-glucosamine => N(4)-{beta-D-GlcNAc-(1->2)-[beta-D-GlcNAc-(1->4)]-alpha-D-Man-(1->3)-[beta-D-GlcNAc-(1->2)-alpha-D-Man-(1->6)]-beta-D-Man-(1->4)-beta-D-GlcNAc-(1->4)-beta-D-GlcNAc}-L-asparaginyl-[protein] + UDP + H(+) [RHEA:16057] PMID:17006639
  an N(4)-{beta-D-GlcNAc-(1->2)-alpha-D-Man-(1->3)-[beta-D-GlcNAc-(1->2)-[beta-D-GlcNAc-(1->6)]-alpha-D-Man-(1->6)]-beta-D-Man-(1->4)-beta-D-GlcNAc-(1->4)-beta-D-GlcNAc}-L-asparaginyl-[protein] + UDP-N-acetyl-alpha-D-glucosamine => an N(4)-{beta-D-GlcNAc-(1->2)-[beta-D-GlcNAc-(1->4)]-alpha-D-Man-(1->3)-[beta-D-GlcNAc-(1->2)-[beta-D-GlcNAc-(1->6)]-alpha-D-Man-(1->6)]-beta-D-Man-(1->4)-beta-D-GlcNAc-(1->4)-beta-D-GlcNAc}-L-asparaginyl-[protein] + UDP + H(+) [RHEA:69619] PMID:17006639
  an N(4)-{beta-D-GlcNAc-(1->2)-alpha-D-Man-(1->3)-[beta-D-GlcNAc-(1->2)-alpha-D-Man-(1->6)]-beta-D-Man-(1->4)-beta-D-GlcNAc-(1->4)-[alpha-L-Fuc-(1->6)]-beta-D-GlcNAc}-L-asparaginyl-[protein] + UDP-N-acetyl-alpha-D-glucosamine => N(4)-{beta-D-GlcNAc-(1->2)-[beta-D-GlcNAc-(1->4)]-alpha-D-Man-(1->3)-[beta-D-GlcNAc-(1->2)-alpha-D-Man-(1->6)]-beta-D-Man-(1->4)-beta-D-GlcNAc-(1->4)-[alpha-L-Fuc-(1->6)]-beta-D-GlcNAc}-asparaginyl-[protein] + UDP + H(+) [RHEA:69623] PMID:17006639
  an N(4)-{beta-D-GlcNAc-(1->2)-alpha-D-Man-(1->3)-[beta-D-Gal-(1->4)-beta-D-GlcNAc-(1->2)-alpha-D-Man-(1->6)]-beta-D-Man-(1->4)-beta-D-GlcNAc-(1->4)-beta-D-GlcNAc}-L-asparaginyl-[protein] + UDP-N-acetyl-alpha-D-glucosamine => an N(4)-{beta-D-GlcNAc-(1->2)-[beta-D-GlcNAc-(1->4)]-alpha-D-Man-(1->3)-[beta-D-Gal-(1->4)-beta-D-GlcNAc-(1->2)-alpha-D-Man-(1->6)]-beta-D-Man-(1->4)-beta-D-GlcNAc-(1->4)-beta-D-GlcNAc}-L-asparaginyl-[protein] + UDP + H(+) [RHEA:69627] PMID:17006639
  N(4)-{beta-D-GlcNAc-(1->2)-alpha-D-Man-(1->3)-[alpha-D-Man-(1->3)-{alpha-D-Man-(1->6)}-alpha-D-Man-(1->6)]-beta-D-Man-(1->4)-beta-D-GlcNAc-(1->4)-beta-D-GlcNAc}-asparaginyl-[protein] + UDP-N-acetyl-alpha-D-glucosamine => N(4)-{beta-D-GlcNAc-(1->2)-[beta-D-GlcNAc-(1->4)]-alpha-D-Man-(1->3)-[alpha-D-Man-(1->3)-{alpha-D-Man-(1->6)}-alpha-D-Man-(1->6)]-beta-D-Man-(1->4)-beta-D-GlcNAc-(1->4)-beta-D-GlcNAc}-asparaginyl-[protein] + UDP + H(+) [RHEA:69631] PMID:17006639
  N(4)-{beta-D-GlcNAc-(1->2)-alpha-D-Man-(1->3)-beta-D-Man-(1->4)-beta-D-GlcNAc-(1->4)-beta-D-GlcNAc}-asparaginyl-[protein] + UDP-N-acetyl-alpha-D-glucosamine => N(4)-{beta-D-GlcNAc-(1->2)-[beta-D-GlcNAc-(1->4)]-alpha-D-Man-(1->3)-beta-D-Man-(1->4)-beta-D-GlcNAc-(1->4)-beta-D-GlcNAc}-asparaginyl-[protein] + UDP + H(+) [RHEA:69635] PMID:17006639
  Cofactors: a divalent metal cation
  Regulation: Inhibited by UDP.
  Location: [Alpha-1,3-mannosyl-glycoprotein 4-beta-N-acetylglucosaminyltransferase A]: Golgi apparatus membrane; Single-pass type II membrane protein. [Alpha-1,3-mannosyl-glycoprotein 4-beta-N-acetylglucosaminyltransferase A soluble form]: Secreted
  Evidence for the pathway: experimental (PMID:17006639)

Pathway: protein glycosylation (protein modification) in Homo sapiens (Human). (part 4 of 6)
